Relations of Homo sapiens ZNF669 in Comparative Toxicogenomics Database, through Pathway Commons
Pathway Commons computed the links between genes from records about chemicals. Many just mean that two genes share a chemical or a treatment in the cited papers.

ZNF669 has its state changed by AQP7 [PMID 11972053, 32406909]; AQP9 [PMID 11972053, 19341753, 32406909]; AS3MT [PMID 28537708, 32406909]; CTSL [PMID 23968587, 32406909]; GSTO1 [PMID 16930657, 32406909]; PNP [PMID 12928150, 19248796, 32406909]; SLCO1B1 [PMID 16479312, 32406909].
ZNF669 is affected by 2-palmitoylglycerol [PMID 37199045]; N(alpha)-methyl-L-tryptophan [PMID 31054353]; acrylamide [PMID 32763439]; all-trans-retinoic acid [PMID 33167477]; arsenite(3-) [PMID 32406909]; benzo[a]pyrene [PMID 27901495, 32234424]; butanal [PMID 26079696]; cisplatin [PMID 27392435]; copper(II) oxide [PMID 22077320]; copper(II) sulfate [PMID 19549813]; crocidolite asbestos [PMID 29523930]; geldanamycin [PMID 26705709]; urethane [PMID 28818685].
ZNF669 is in a complex with G3BP1.